Insulin signaling in ovarian thecal cells and proposed mechanisms for selective insulin resistance
Polycystic Ovary Syndrome, Insulin Resistance, and Obesity: Navigating the Pathophysiologic Labyrinth. Joselyn Rojas, et al. Int J Reprod Med. 2014;2014:719050. PMC4334071, F2

Insulin signaling in ovarian thecal cells and proposed mechanisms for selective insulin resistance. Solid lines represent well-characterized mechanisms. Dashed lines represent incomplete information or hypothetical mechanisms. (A) Insulin may act in synergy with LH to increase intracellular concentration of cAMP, potentiating PKA activation and subsequent phosphorylation of StAR, favoring steroidogenesis. (B) A hypothetical serine-kinase could unify hyperinsulinemia-hyperandrogenemia in PCOS, as it would inhibit Akt activity, negating the metabolic effects of insulin, while activating steroidogenic enzymes. Furthermore, the mitogenic pathway would be left intact and fully functional, favoring thecal proliferation. (C) Inositolphosphoglycan generation appears to be triggered by INSR-prompted mechanisms independent of signaling molecules within metabolic or mitogenic pathways on insulin signaling. Therefore, inositolphosphoglycans may stimulate steroidogenic activity regardless of metabolic and signaling disturbances typical of systemic insulin resistance.

Text mining of the figure suggests these Homo sapiens genes: SHE, GRB2, RAF1, MTOR, CYP11A1, CYP19A1
